Relations of Homo sapiens EPX in Recon X, through Pathway Commons
Pathway Commons derived these pairs by rule from the database's reactions. Any PMIDs belong to those reactions, and may not test the pair.

EPX catalyses a step that follows the step catalysed by AOC1 [PMID 2051998, 3111885, 8144586, 8920635, 9119395, 9131641 and 9 more]; AOC2 [PMID 4156831, 8255365, 8920635, 9653080, 9924972, 10389141 and 7 more]; AOC3 [PMID 2051998, 3111885, 4156831, 7040832, 8255365, 8920635 and 18 more]; AOX1 [PMID 43154, 6380540, 10464338, 11050152, 11306106, 14709625]; CYP2C18 [PMID 8110777, 10464338, 15579107]; DHFR [PMID 10464338, 11569919, 16143537]; DUOX1 [PMID 10464338, 15677770, 15972824]; DUOX2 [PMID 10464338, 15677770, 15972824]; GPX2 [PMID 10464338, 15802613, 17015272, 17015273]; GPX4 [PMID 10464338, 15802613, 17015272, 17015273]; HMGCS1 [PMID 1643670, 8343533, 10464338, 16087479, 16756494, 18600557]; HMGCS2 [PMID 1643670, 8343533, 10464338, 16087479, 16756494, 18600557]; MAOA [PMID 3996536, 4156831, 8255365, 8920635, 9653080, 9924972 and 8 more]; MAOB [PMID 3996536, 4156831, 8255365, 8920635, 9653080, 9924972 and 8 more]; PNPO [PMID 6380540, 10464338, 12824491, 15182361]; PRDX6 [PMID 9164836, 9665099, 10464338, 10600166, 10753880, 11013238]; SOD1 [PMID 1332049, 2853161, 3889846, 10464338].
EPX catalyses a step that precedes the step catalysed by ADH1A [PMID 4436331, 8460164, 9806434, 10464338, 11128434, 11762128 and 1 more]; ADH1B [PMID 4436331, 8460164, 9806434, 10464338, 11128434, 11762128 and 1 more]; ADH1C [PMID 4436331, 8460164, 9806434, 10464338, 11128434, 11762128 and 1 more]; ADH4 [PMID 4436331, 8460164, 9806434, 10464338, 11128434, 11762128 and 1 more]; ADH5 [PMID 4436331, 8460164, 9806434, 10464338, 11128434, 11762128 and 1 more]; ADH6 [PMID 4436331, 8460164, 9806434, 10464338, 11128434, 11762128 and 1 more]; ADH7 [PMID 4436331, 8460164, 9806434, 10464338, 11128434, 11762128 and 1 more]; ADHFE1 [PMID 9806434, 10464338, 11128434, 11762128, 12592711]; PTGR3 [PMID 9806434, 10464338, 11128434, 11762128, 12592711].
EPX controls consumption of hydrogen peroxide [PMID 10464338]; methanol [PMID 10464338].
EPX controls production of formaldehyde [PMID 10464338].